González-Domenech2012_MetabolicNetwork_iCG230 (BioModels MODEL1110130001): Transport
Organism: Blattabacterium cuenoti
1 reaction.

1. h2s transport (diffusion) (H2St)
   Hydrogen sulfide_H2S [cytosol] <-> Hydrogen sulfide_H2S [extraorganism]